# Proto-oncogene tyrosine-protein kinase Fyn (gene FYN, UniProt A0JNB0, BMDBP00141)

Organism: Bos taurus
Type: enzyme
EC: 2.7.10.2
General function: Involved in ATP binding
Specific function: Non-receptor tyrosine-protein kinase that plays a role in many biological processes including regulation of cell growth and survival, cell adhesion, integrin-mediated signaling, cytoskeletal remodeling, cell motility, immune response and axon guidance. Inactive FYN is phosphorylated on its C-terminal tail within the catalytic domain. Following activation by PKA, the protein subsequently associates with PTK2/FAK1, allowing PTK2/FAK1 phosphorylation, activation and targeting to focal adhesions. Involved in the regulation of cell adhesion and motility through phosphorylation of CTNNB1 (beta-catenin) and CTNND1 (delta-catenin). Regulates cytoskeletal remodeling by phosphorylating several proteins including the actin regulator WAS and the microtubule-associated proteins MAP2 and MAPT. Promotes cell survival by phosphorylating AGAP2/PIKE-A and preventing its apoptotic cleavage. Participates in signal transduction pathways that regulate the integrity of the glomerular slit diaphragm (an essential part of the glomerular filter of the kidney) by phosphorylating several slit diaphragm components including NPHS1, KIRREL1 and TRPC6. Plays a role in neural processes by phosphorylating DPYSL2, a multifunctional adapter protein within the central nervous system, ARHGAP32, a regulator for Rho family GTPases implicated in various neural functions, and SNCA, a small pre-synaptic protein. Participates in the downstream signaling pathways that lead to T-cell differentiation and proliferation following T-cell receptor (TCR) stimulation. Phosphorylates PTK2B/PYK2 in response to T-cell receptor activation. Also participates in negative feedback regulation of TCR signaling through phosphorylation of PAG1, thereby promoting interaction between PAG1 and CSK and recruitment of CSK to lipid rafts. CSK maintains LCK and FYN in an inactive form. Promotes CD28-induced phosphorylation of VAV1.

## Pathways
BCR Signaling Pathway (SMP0120940); Fc Epsilon Receptor I Signaling in Mast Cells (SMP0108186); GnRH Signaling Pathway (SMP0120925); T Cell Receptor Signaling Pathway (SMP0120935)

## Associated metabolites
Manganese; ADP; Phosphate